acrocylindropepsin
EC 3.4.23.28
Class: Hydrolases > Acting on peptide bonds (peptidases) > Aspartic endopeptidases
Also called: Acrocylindrium proteinase; Acrocylindrium acid proteinase

Reaction:
  Preference for hydrophobic residues at P1 and P1'. Action on the B chain of insulin is generally similar to that of pepsin A, but it also cleaves Leu6!Cys(SO3H), Glu21!Arg and Asn3!Gln, although not Gln4-His

Comment:
  From the imperfect fungus Acrocylindrium sp. Has a very low pH optimum on casein of 2.0. In peptidase family A1 (pepsin A family).

History:
  EC 3.4.23.28 created 1992 (EC 3.4.23.6 created 1992 (EC 3.4.23.6 created 1961 as EC 3.4.4.17, transferred 1972 to EC 3.4.23.6, modified 1981 [EC 3.4.23.7, EC 3.4.23.8, EC 3.4.23.9, EC 3.4.23.10, EC 3.4.99.1, EC 3.4.99.15 and EC 3.4.99.25 all created 1972 and incorporated 1978], part incorporated 1992)

References:
  Uchino F et al. Purification and some properties of crystalline acid protease from Acrocylindrium sp. Agric Biol Chem 31:428-434 (1967)
  Ichihara S and Uchino F. The specificity of acid proteinase from Acrocylindrium. Agric Biol Chem 39:423-428 (1975)
  Takahashi K and Chang WJ. The structure and function of acid proteases. V. Comparative studies on the specific inhibition of acid proteases by diazoacetyl-DL-norleucine methyl ester, 1,2-epoxy-3-(p-nitrophenoxy) propane and pepstatin. J Biochem (Tokyo) 80:497-506 (1976) PMID:10290
